Organism: Picosynechococcus sp. (strain ATCC 27264 / PCC 7002 / PR-6) (Agmenellum quadruplicatum)

Member: Anhydro-N-acetylmuramic acid kinase, gene anmK (SYNPCC7002_A2790), UniProt B1XMP0, EC 2.7.1.170
  1,6-anhydro-N-acetyl-beta-muramate + ATP + H2O = N-acetyl-D-muramate 6-phosphate + ADP + H(+) [RHEA:24952]
  Evidence for the pathway: by sequence model

Pathway: 1,6-anhydro-N-acetylmuramate degradation (amino-sugar metabolism) in Picosynechococcus sp. (strain ATCC 27264 / PCC 7002 / PR-6) (Agmenellum quadruplicatum).
